Proposed model of cooperative D1 degradation in the PSII repair cycle
Cooperative D1 Degradation in the Photosystem II Repair Mediated by Chloroplastic Proteases in Arabidopsis. Yusuke Kato, et al. Plant Physiol. 2012 Aug;159(4):1428-1439. PMC3425188, F7

Proposed model of cooperative D1 degradation in the PSII repair cycle. Photodamaged PSII generated at all light intensities migrates to stroma thylakoids from grana stacks, and PSII monomerization occurs. In PSII repair, processive D1 degradation is conducted predominantly by FtsH irrespective of the light intensity (fundamental degradation). In contrast, under photoinhibitory conditions, an endopeptidic cleavage by Deg increases the rate of D1 degradation because smaller D1 cleavage fragments facilitate effective degradation (escape pathway). D1 cleavage by Deg most likely occurs in PSII dimer, PSII monomer, and the RC47 complex. Cleaved D1 fragments are subjected to further degradation by FtsH, but other proteases such as SppA and Clp proteases participate in this pathway with a mechanism that remains unclear.
